Pathway figure: Endogenous and Exogenous Regulatory Signaling in the Secretory Pathway: Role of Golgi Signaling Molecules in Cancer
Paper: Endogenous and Exogenous Regulatory Signaling in the Secretory Pathway: Role of Golgi Signaling Molecules in Cancer. Simona Del Giudice, et al. Front Cell Dev Biol. 2022;10:833663. PMC8984190, F1
Candidate Homo sapiens genes, from OCR of the figure and alias matching: SRC, LTK, GPRC5A, PLCB3

Caption: The secretory pathway is a signaling platform. The secretory pathway hosts several signaling machineries, whose function as autoregulatory systems has been characterized in detail. The ER localized AREX complex (1) and LTK-dependent system (2) are involved in regulating ER export of different proteins. Once proteins leave the ER, also ER resident chaperones reach the cis-Golgi, where they bind and activate the KDELR. Indeed, the KDELR activation stimulates both the Gs-PKA signaling (3) to regulate retrograde traffic and the Gq-SRC pathway (4) to promote the anterograde transport through the Golgi. Finally, proteins reach the TGN to be sorted and reach the final destination either inside or outside the cell. Specifically, basolateral proteins stimulate the GPRC5A receptor to activate PKD in order to exit the TGN (5).
